Pathway: 1,4-dihydroxy-2-naphthoate biosynthesis
Organism: Staphylococcus aureus (strain USA300 / TCH1516)

Class: Quinol/quinone metabolism

Sub-pathway: 1,4-dihydroxy-2-naphthoate from chorismate
Step 2 of 7: 2-succinyl-5-enolpyruvyl-6-hydroxy-3-cyclohexene-1-carboxylate synthase, gene menD (USA300HOU_0991), UniProt A8Z0D7, EC 2.2.1.9
  isochorismate + 2-oxoglutarate + H(+) = 5-enolpyruvoyl-6-hydroxy-2-succinyl-cyclohex-3-ene-1-carboxylate + CO2 [RHEA:25593]
  Cofactors: Mg(2+), Mn(2+), thiamine diphosphate
  Evidence for the pathway: by sequence model
Step 5 of 7: 2-succinylbenzoate--CoA ligase, gene menE (USA300HOU_1784), UniProt A8Z4L9, EC 6.2.1.26
  2-succinylbenzoate + ATP + CoA = 2-succinylbenzoyl-CoA + AMP + diphosphate [RHEA:17009]
  Function: Converts 2-succinylbenzoate (OSB) to 2-succinylbenzoyl-CoA (OSB-CoA).
  Evidence for the pathway: by sequence model
